Pathway figure: Regulation of Bim in Health and Disease
Paper: Regulation of Bim in Health and Disease. Ronit Vogt Sionov, et al. Oncotarget. 2015 Sep 15;6(27):23058-23134. PMC4695108, Figure 3
Possible Homo sapiens genes, matched automatically to the figure's text: DYNLL1, GADD45A, BRCA1, USP9X

Caption: In certain cell types such as epithelial and neuronal cells, BimEL and BimL are sequestered to the dynein motor complex through interaction with the dynein light chain DYNLL1. Bim also binds Beclin-1, thus preventing autophagy. Upon exposure to microtubule-disrupting agents such as paclitaxel, or stress-stimuli such as starvation or UV radiation that activate JNK, BimEL becomes phosphorylated at Ser65 and Thr112 and BimL at Thr56, leading to their release from the microtubule and mitochondrial translocation where the intrinsic apoptotic pathway is activated. Simultaneously, Beclin-1 is released from Bim resulting in induction of autophagy. Beclin-1 also competes with Mcl-1 for the USP9X deubiquitinase resulting in enhanced Mcl-1 degradation, thereby tipping the Bim/Mcl-1 balance towards Bim-induced apoptosis. In addition, the p53- and BRCA1-regulated stress protein GADD45a promotes Bim dissociation from the microtubules. GADD45a also inhibits the function of the microtubule-severing protein EF-1α.
